Pathway: adenosylcobalamin biosynthesis
Organism: Nitratidesulfovibrio vulgaris (strain ATCC 29579 / DSM 644 / CCUG 34227 / NCIMB 8303 / VKM B-1760 / Hildenborough) (Desulfovibrio vulgaris)

Class: Cofactor biosynthesis

Member: Cobyric acid synthase, gene cobQ (DVU_0816), UniProt Q72DW3
  Function: Catalyzes amidations at positions B, D, E, and G on adenosylcobyrinic A,C-diamide. NH(2) groups are provided by glutamine, and one molecule of ATP is hydrogenolyzed for each amidation.
  Evidence for the pathway: by sequence model

Sub-pathway: cob(II)yrinate a,c-diamide from sirohydrochlorin (anaerobic route)
Step 1 of 10: Sirohydrochlorin cobaltochelatase CbiKC, gene cbiKc (DVU_1365), UniProt Q72CB8, EC 4.99.1.3, 4.99.1.4
  Co-sirohydrochlorin + 2 H(+) = sirohydrochlorin + Co(2+) [RHEA:15893] PMID:18457416
  siroheme + 2 H(+) = sirohydrochlorin + Fe(2+) [RHEA:24360] PMID:18457416
  Location: Cytoplasm
  Function: Catalyzes the insertion of Co(2+) into sirohydrochlorin as part of the anaerobic pathway to cobalamin biosynthesis. To a lesser extent, is also able to insert Fe(2+) into sirohydrochlorin, yielding siroheme.
Step 6 of 10: Cobalt-precorrin-5B C(1)-methyltransferase, gene cbiD (DVU_2750), UniProt P61984, EC 2.1.1.195
  Co-precorrin-5B + S-adenosyl-L-methionine = Co-precorrin-6A + S-adenosyl-L-homocysteine [RHEA:26285]
  Evidence for the pathway: by sequence model

Sub-pathway: adenosylcobalamin from cob(II)yrinate a,c-diamide
Step 7 of 7: Adenosylcobinamide-GDP ribazoletransferase, gene cobS (DVU_0914), UniProt Q72DL5, EC 2.7.8.26
  alpha-ribazole + adenosylcob(III)inamide-GDP = adenosylcob(III)alamin + GMP + H(+) [RHEA:16049]
  alpha-ribazole 5'-phosphate + adenosylcob(III)inamide-GDP = adenosylcob(III)alamin 5'-phosphate + GMP + H(+) [RHEA:23560]
  Cofactors: Mg(2+)
  Location: Cell inner membrane; Multi-pass membrane protein
  Function: Joins adenosylcobinamide-GDP and alpha-ribazole to generate adenosylcobalamin (Ado-cobalamin). Also synthesizes adenosylcobalamin 5'-phosphate from adenosylcobinamide-GDP and alpha-ribazole 5'-phosphate.
  Evidence for the pathway: by sequence model
